Colforsin
Mesocricetus auratus, Comparative Toxicogenomics Database, MeSH D005576

Interactions in context:
- [Colforsin co-treated with Sodium] results in increased secretion of INS1 protein (PMID 16837018)
- triphenyltin chloride inhibits the reaction [[Colforsin co-treated with Sodium] results in increased secretion of INS1 protein] (PMID 16837018)
